Type: protein
Organism: Homo sapiens

Curated causal relations that act on it:
1. AMPK (complex: PRKAB2, PRKAG1, PRKAA2, PRKAA1, PRKAG3, PRKAG2, PRKAB1) up-regulates the activity of [this protein] by phosphorylation at Ser25 (PELLVVGsRPELGRW).
  Evidence (PMID 18029386; in vitro): Here, we provide evidence indicating that the formation of the [this protein]–malin complex is positively regulated by AMPK. We show that [this protein], but not malin, can interact physically with the catalytic subunit of AMPK and that purified AMPK phosphorylates GST::[this protein] in vitro.
  Evidence (PMID 21728993; Homo sapiens, HEK-293 cell): In the present study, we demonstrate that [this protein] is a phosphoprotein, as indicated by two-dimensional electrophoresis, and we identify Ser(25) as the residue involved in this modification. We also show that Ser(25) is phosphorylated both in vitro and in vivo by AMPK.
  Evidence (PMID 21728993; Homo sapiens, HEK-293 cell): We demonstrate that [this protein] is a phosphoprotein, as indicated by two-dimensional electrophoresis, and we identify Ser(25) as the residue involved in this modification. We also show that Ser(25) is phosphorylated both in vitro and in vivo by AMPK. Lastly, we demonstrate that this residue plays a critical role for both the phosphatase activity and the ability of [this protein] to interact with itself and with previously established binding partners.
2. NHLRC1 (E3 ubiquitin-protein ligase NHLRC1) destabilizes [this protein] by polyubiquitination.
  Evidence (PMID 15930137; Homo sapiens, HEK-293 cell): Here, we demonstrate that malin is a single subunit E3 ubiquitin (Ub) ligase and that its RING domain is necessary and sufficient to mediate ubiquitination. Additionally, malin interacts with and polyubiquitinates [this protein], leading to its degradation.

Regulated entity: EPM2A
Identifier: O95278
Protein name: Laforin